palbociclib (part 2 of 2)
Homo sapiens, Comparative Toxicogenomics Database, MeSH C500026

- CDK4 protein promotes the reaction [palbociclib results in decreased cell population proliferation], in Pancreas, Neuroendocrine Cells, Cell Line, Tumor (PMID 22761470)
- CDKN2A protein affects the reaction [BMS 754807 promotes the reaction [palbociclib results in decreased cell population proliferation]], in Pancreas, Cell Line, Tumor (PMID 24986516)
- CDKN2A protein affects the reaction [palbociclib promotes the reaction [BMS 754807 results in decreased cell population proliferation]], in Pancreas, Cell Line, Tumor (PMID 24986516)
- CDKN2A protein inhibits the reaction [palbociclib results in decreased cell population proliferation], in Neuroglia, Tumor Cells, Cultured (PMID 22711607)
- CDKN2B protein inhibits the reaction [palbociclib results in decreased cell population proliferation], in Neuroglia, Tumor Cells, Cultured (PMID 22711607)
- [Crizotinib co-treated with palbociclib co-treated with tocophersolan] results in decreased cell population proliferation, in Lung, Cell Line, Tumor (PMID 25308930)
- [neratinib co-treated with palbociclib] results in decreased cell population proliferation, in Breast, Cell Line, Tumor (PMID 25221644)
- Paclitaxel promotes the reaction [palbociclib results in decreased cell population proliferation], in Ovary, Cell Line, Tumor (PMID 21278246)
- [palbociclib co-treated with BMS 754807] results in decreased cell population proliferation, in Pancreas, Cell Line, Tumor (PMID 24986516)
- [palbociclib co-treated with Carboplatin] results in decreased cell population proliferation, in Ovary, Cell Line, Tumor (PMID 21278246)
- [palbociclib co-treated with Paclitaxel] results in decreased cell population proliferation, in Ovary, Cell Line, Tumor (PMID 21278246)
- palbociclib inhibits the reaction [bisphenol S results in increased cell population proliferation], in MCF-7 Cells (PMID 30684532)
- palbociclib inhibits the reaction [Carboplatin affects cell population proliferation], in Ovary, Cell Line, Tumor (PMID 21278246)
- palbociclib inhibits the reaction [Doxorubicin results in decreased cell population proliferation], in Breast, Cell Line, Tumor (PMID 22751436)
- palbociclib inhibits the reaction [Paclitaxel affects cell population proliferation], in Ovary, Cell Line, Tumor (PMID 21278246)
- palbociclib inhibits the reaction [[PDGFB protein binds to PDGFB protein] which results in increased cell population proliferation], in Fibroblasts, Cells, Cultured (PMID 21880723)
- palbociclib inhibits the reaction [temsirolimus results in decreased cell population proliferation], in Pancreas, Cell Line, Tumor (PMID 24986516)
- palbociclib promotes the reaction [3-(8-amino-1-(2-phenylquinolin-7-yl)imidazo(1,5-a)pyrazin-3-yl)-1-methylcyclobutanol results in decreased cell population proliferation], in Pancreas, Cell Line, Tumor (PMID 24986516)
- palbociclib promotes the reaction [(5-(2,4-bis((3S)-3-methylmorpholin-4-yl)pyrido(2,3-d)pyrimidin-7-yl)-2-methoxyphenyl)methanol results in decreased cell population proliferation], in Pancreas, Cell Line, Tumor (PMID 24986516)
- palbociclib promotes the reaction [BMS 754807 results in decreased cell population proliferation], in Pancreas, Cell Line, Tumor (PMID 24986516)
- palbociclib promotes the reaction [idelalisib results in decreased cell population proliferation], in B-Lymphocytes, Tumor Cells, Cultured (PMID 23676220)
- palbociclib promotes the reaction [Sirolimus results in decreased cell population proliferation], in Pancreas, Neuroendocrine Cells, Cell Line, Tumor (PMID 22761470)
- palbociclib promotes the reaction [Tamoxifen results in decreased cell population proliferation], in Breast, Cell Line, Tumor (PMID 19874578)
- palbociclib results in decreased cell population proliferation, in Colon, Cell Line, Tumor (PMID 15542782, 21217777)
- palbociclib results in decreased cell population proliferation, in Lung, Cell Line, Tumor (PMID 15542782)
- palbociclib results in decreased cell population proliferation, in MCF-7 Cells (PMID 15542782, 20948315, 21367843)
- palbociclib results in decreased cell population proliferation, in Breast, Cell Line, Tumor (PMID 15542782, 19874578, 20948315)
- palbociclib results in decreased cell population proliferation, in K562 Cells (PMID 15542782)
- palbociclib results in decreased cell population proliferation, in Blood, Cell Line, Tumor (PMID 15542782, 16690963, 17537993)
- palbociclib results in decreased cell population proliferation, in Neuroglia, Cell Line, Tumor (PMID 15542782)
- palbociclib results in decreased cell population proliferation, in Prostate, Cell Line, Tumor (PMID 15542782, 23708653)
- palbociclib results in decreased cell population proliferation, in Bone Marrow Cells, Cell Line, Tumor (PMID 19435910)
- palbociclib results in decreased cell population proliferation, in Breast, Cell Line, Transformed (PMID 19874578)
- palbociclib results in decreased cell population proliferation, in Hepatocytes, Cell Line, Tumor (PMID 20100483)
- palbociclib results in decreased cell population proliferation, in Brain, Cell Line, Tumor (PMID 20354191, 20534551, 22231932)
- palbociclib results in decreased cell population proliferation, in Brain (PMID 20354191)
- palbociclib results in decreased cell population proliferation, in Breast, Cell Line (PMID 20473330)
- palbociclib results in decreased cell population proliferation, in Ovary, Cell Line, Tumor (PMID 21278246)
- palbociclib results in decreased cell population proliferation, in Esophagus, Tumor Cells, Cultured (PMID 21593195)
- palbociclib results in decreased cell population proliferation, in B-Lymphocytes, Cell Line, Tumor (PMID 21810092)
- palbociclib results in decreased cell population proliferation, in Fibroblasts, Cells, Cultured (PMID 21880723)
- palbociclib results in decreased cell population proliferation, in Neuroglia, Tumor Cells, Cultured (PMID 22711607)
- palbociclib results in decreased cell population proliferation, in Pancreas, Neuroendocrine Cells, Cell Line, Tumor (PMID 22761470)
- palbociclib results in decreased cell population proliferation, in Breast, Tumor Cells, Cultured (PMID 22767154)
- palbociclib results in decreased cell population proliferation, in Pancreas, Cell Line, Tumor (PMID 22869556, 24986516)
- palbociclib results in decreased cell population proliferation, in B-Lymphocytes, Tumor Cells, Cultured (PMID 23676220)
- palbociclib results in decreased cell population proliferation, in Prostate, Tumor Cells, Cultured (PMID 23708653)
- palbociclib results in decreased cell population proliferation, in Blood, Tumor Cells, Cultured (PMID 27099147)
- palbociclib results in decreased cell population proliferation, in Neurons, Cell Line, Transformed (PMID 36318118)
- [palbociclib results in decreased expression of MKI67 protein] which results in decreased cell population proliferation, in Breast, Cell Line, Tumor (PMID 28620137)
- RB1 exon mutant form inhibits the reaction [palbociclib results in decreased cell population proliferation], in Neuroglia, Tumor Cells, Cultured (PMID 22711607)
- RB1 mutant form inhibits the reaction [palbociclib results in decreased cell population proliferation], in Prostate, Cell Line, Tumor (PMID 23708653)
- RB1 mutant form inhibits the reaction [palbociclib results in decreased cell population proliferation], in Prostate, Tumor Cells, Cultured (PMID 23708653)
- RB1 mutant form inhibits the reaction [palbociclib results in decreased cell population proliferation], in Breast, Cell Line, Tumor (PMID 25221644)
- [RB1 mutant form results in decreased susceptibility to palbociclib] inhibits the reaction [BMS 754807 promotes the reaction [palbociclib results in decreased cell population proliferation]], in Pancreas, Cell Line, Tumor (PMID 24986516)
- [RB1 mutant form results in decreased susceptibility to palbociclib] inhibits the reaction [palbociclib results in decreased cell population proliferation], in Pancreas, Cell Line, Tumor (PMID 24986516)
- RB1 protein affects the reaction [palbociclib inhibits the reaction [Doxorubicin results in decreased cell population proliferation]], in Breast, Cell Line, Tumor (PMID 22751436)
- RB1 protein affects the reaction [palbociclib results in decreased cell population proliferation], in Breast, Cell Line (PMID 20473330)
- RB1 protein affects the reaction [palbociclib results in decreased cell population proliferation], in Breast, Tumor Cells, Cultured (PMID 22767154)
- RB1 protein affects the reaction [palbociclib results in decreased cell population proliferation], in Breast, Cell Line, Tumor (PMID 28620137)
- RB1 protein affects the reaction [[palbociclib results in decreased expression of MKI67 protein] which results in decreased cell population proliferation], in Breast, Cell Line, Tumor (PMID 28620137)
- RB1 protein mutant form inhibits the reaction [palbociclib results in decreased cell population proliferation], in Neuroglia, Tumor Cells, Cultured (PMID 22711607)
- [Sildenafil Citrate co-treated with Crizotinib co-treated with palbociclib co-treated with tocophersolan] results in decreased cell population proliferation, in Lung, Cell Line, Tumor (PMID 25308930)
- Sirolimus promotes the reaction [palbociclib results in decreased cell population proliferation], in Pancreas, Neuroendocrine Cells, Cell Line, Tumor (PMID 22761470)
- Tamoxifen promotes the reaction [palbociclib results in decreased cell population proliferation], in Breast, Cell Line, Tumor (PMID 19874578)
- [Temozolomide co-treated with palbociclib] results in decreased cell population proliferation, in Brain, Cell Line, Tumor (PMID 20354191)
- temsirolimus inhibits the reaction [palbociclib results in decreased cell population proliferation], in Pancreas, Cell Line, Tumor (PMID 24986516)
- TSC2 mutant form affects the reaction [palbociclib inhibits the reaction [temsirolimus results in decreased cell population proliferation]], in Pancreas, Cell Line, Tumor (PMID 24986516)
- TSC2 mutant form affects the reaction [temsirolimus inhibits the reaction [palbociclib results in decreased cell population proliferation]], in Pancreas, Cell Line, Tumor (PMID 24986516)
- TSC2 mutant form inhibits the reaction [BMS 754807 promotes the reaction [palbociclib results in decreased cell population proliferation]], in Pancreas, Cell Line, Tumor (PMID 24986516)
- TSC2 mutant form inhibits the reaction [palbociclib results in decreased cell population proliferation], in Pancreas, Cell Line, Tumor (PMID 24986516)
- [4-acetylantroquinonol B co-treated with palbociclib] results in decreased cellular metabolic process, in Breast, Cell Line, Tumor (PMID 33727089)
- palbociclib results in decreased cellular metabolic process, in Breast, Cell Line, Tumor (PMID 33727089)
- [SRPIN340 co-treated with palbociclib] results in decreased cellular metabolic process, in T-Lymphocytes, Cell Line, Tumor (PMID 31962201)
- Acetylcysteine inhibits the reaction [palbociclib results in increased cellular senescence], in Bone and Bones, Cell Line, Tumor (PMID 22094256)
- BMS 754807 promotes the reaction [palbociclib results in increased cellular senescence], in Pancreas, Cell Line, Tumor (PMID 24986516)
- FOXM1 protein modified form inhibits the reaction [palbociclib results in increased cellular senescence], in Bone and Bones, Cell Line, Tumor (PMID 22094256)
- Fulvestrant inhibits the reaction [palbociclib results in increased cellular senescence], in MCF-7 Cells (PMID 21367843)
- palbociclib results in increased cellular senescence, in Brain, Cell Line, Tumor (PMID 20354191, 20534551)
- palbociclib results in increased cellular senescence, in MCF-7 Cells (PMID 20473330, 21367843)
- palbociclib results in increased cellular senescence, in Bone and Bones, Cell Line, Tumor (PMID 22094256)
- palbociclib results in increased cellular senescence, in Skin, Cell Line, Tumor (PMID 22094256)
- palbociclib results in increased cellular senescence, in Pancreas, Cell Line, Tumor (PMID 24986516)
- RB1 protein affects the reaction [palbociclib results in increased cellular senescence], in Brain, Cell Line, Tumor (PMID 20354191)
- RB1 protein affects the reaction [palbociclib results in increased cellular senescence], in MCF-7 Cells (PMID 20473330)
- RB1 protein affects the reaction [palbociclib results in increased cellular senescence], in Bone and Bones, Cell Line, Tumor (PMID 22094256)
- palbociclib results in decreased DNA biosynthetic process, in B-Lymphocytes, Cell Line, Tumor (PMID 23676220)
- RB1 protein affects the reaction [palbociclib results in decreased DNA biosynthetic process], in B-Lymphocytes, Cell Line, Tumor (PMID 23676220)
- [palbociclib co-treated with IGF1 protein] results in increased elastic fiber assembly, in Fibroblasts, Cells, Cultured (PMID 21880723)
- palbociclib inhibits the reaction [[PDGFB protein binds to PDGFB protein] which results in decreased elastic fiber assembly], in Fibroblasts, Cells, Cultured (PMID 21880723)
- palbociclib results in increased elastic fiber assembly, in Fibroblasts, Cells, Cultured (PMID 21880723)
- palbociclib results in increased histone H3-K9 trimethylation, in Bone and Bones, Cell Line, Tumor (PMID 22094256)
- palbociclib results in increased histone H3-K9 trimethylation, in Skin, Cell Line, Tumor (PMID 22094256)
- [palbociclib results in increased negative regulation of mitotic cell cycle] which results in increased mitotic G1 phase, in MCF-7 Cells (PMID 28620137)
- [palbociclib results in increased negative regulation of mitotic cell cycle] which results in increased mitotic G1 phase, in Breast, Cell Line, Tumor (PMID 28620137)
- RB1 protein affects the reaction [[palbociclib results in increased negative regulation of mitotic cell cycle] which results in increased mitotic G1 phase], in MCF-7 Cells (PMID 28620137)
- RB1 protein affects the reaction [[palbociclib results in increased negative regulation of mitotic cell cycle] which results in increased mitotic G1 phase], in Breast, Cell Line, Tumor (PMID 28620137)
- palbociclib inhibits the reaction [bisphenol S results in increased mitotic S phase], in MCF-7 Cells (PMID 30684532)
- [palbociclib co-treated with Cisplatin] results in increased negative regulation of cell population proliferation, in Urinary Bladder, Cell Line, Tumor (PMID 26318986)
- palbociclib results in increased negative regulation of cell population proliferation, in Urinary Bladder, Cell Line, Tumor (PMID 26318986)
- BMS 754807 promotes the reaction [palbociclib results in increased negative regulation of mitotic cell cycle], in Pancreas, Cell Line, Tumor (PMID 24986516)
- CDKN2A protein promotes the reaction [palbociclib results in increased negative regulation of mitotic cell cycle], in Breast, Cell Line, Tumor (PMID 20473330)
- E2F2 protein inhibits the reaction [palbociclib results in increased negative regulation of mitotic cell cycle], in Breast, Cell Line, Tumor (PMID 20473330)
- [FLT3 protein affects the susceptibility to palbociclib] which affects negative regulation of mitotic cell cycle, in Blood, Cell Line, Tumor (PMID 27099147)
- FZR1 mutant form inhibits the reaction [palbociclib results in increased negative regulation of mitotic cell cycle], in Breast, Cell Line, Tumor (PMID 25562820)
- FZR1 mutant form promotes the reaction [RB1 mutant form inhibits the reaction [palbociclib results in increased negative regulation of mitotic cell cycle]], in Breast, Cell Line, Tumor (PMID 25562820)
- Imatinib Mesylate promotes the reaction [palbociclib results in increased negative regulation of mitotic cell cycle], in Blood, Cell Line, Tumor (PMID 21536647)
- [palbociclib co-treated with Ado-Trastuzumab Emtansine] results in increased negative regulation of mitotic cell cycle, in Breast, Cell Line, Tumor (PMID 25221644)
- palbociclib promotes the reaction [EGF protein results in increased negative regulation of mitotic cell cycle], in Pancreas, Cell Line, Tumor (PMID 22869556)
- palbociclib promotes the reaction [Imatinib Mesylate results in increased negative regulation of mitotic cell cycle], in Blood, Cell Line, Tumor (PMID 21536647)
- palbociclib results in increased negative regulation of mitotic cell cycle, in Breast, Cell Line, Tumor (PMID 15542782, 19874578, 20473330)
- palbociclib results in increased negative regulation of mitotic cell cycle, in Blood, Cell Line, Tumor (PMID 16690963, 17537993, 21536647)
- palbociclib results in increased negative regulation of mitotic cell cycle, in Hep G2 Cells (PMID 20100483)
- palbociclib results in increased negative regulation of mitotic cell cycle, in Hepatocytes, Cell Line, Tumor (PMID 20100483)
- palbociclib results in increased negative regulation of mitotic cell cycle, in Brain, Cell Line, Tumor (PMID 20354191, 20534551, 23138228)
- palbociclib results in increased negative regulation of mitotic cell cycle, in Breast, Cell Line (PMID 20473330)
- palbociclib results in increased negative regulation of mitotic cell cycle, in MCF-7 Cells (PMID 20473330, 28620137)
- palbociclib results in increased negative regulation of mitotic cell cycle, in Ovary, Cell Line, Tumor (PMID 21278246)
- palbociclib results in increased negative regulation of mitotic cell cycle, in Esophagus, Tumor Cells, Cultured (PMID 21593195)
- palbociclib results in increased negative regulation of mitotic cell cycle, in Fibroblasts, Tumor Cells, Cultured (PMID 21880723)
- palbociclib results in increased negative regulation of mitotic cell cycle, in Fibroblasts, Cell Line, Transformed (PMID 22302033)
- palbociclib results in increased negative regulation of mitotic cell cycle, in Neuroglia, Tumor Cells, Cultured (PMID 22711607)
- palbociclib results in increased negative regulation of mitotic cell cycle, in Pancreas, Neuroendocrine Cells, Cell Line, Tumor (PMID 22761470)
- palbociclib results in increased negative regulation of mitotic cell cycle, in Pancreas, Cell Line, Tumor (PMID 22869556, 24986516)
- palbociclib results in increased negative regulation of mitotic cell cycle, in B-Lymphocytes, Cell Line, Tumor (PMID 23676220)
- palbociclib results in increased negative regulation of mitotic cell cycle, in Prostate, Cell Line, Tumor (PMID 23708653)
- palbociclib results in increased negative regulation of mitotic cell cycle, in Lung, Cell Line, Tumor (PMID 24549232)
- palbociclib results in increased negative regulation of mitotic cell cycle, in Urinary Bladder, Cell Line, Tumor (PMID 26318986)
- RB1 mutant form inhibits the reaction [palbociclib results in increased negative regulation of mitotic cell cycle], in Breast, Cell Line, Tumor (PMID 25562820)
- RB1 mutant form promotes the reaction [FZR1 mutant form inhibits the reaction [palbociclib results in increased negative regulation of mitotic cell cycle]], in Breast, Cell Line, Tumor (PMID 25562820)
- RB1 protein affects the reaction [palbociclib results in increased negative regulation of mitotic cell cycle], in Breast, Cell Line (PMID 20473330)
- RB1 protein affects the reaction [palbociclib results in increased negative regulation of mitotic cell cycle], in MCF-7 Cells (PMID 20473330)
- RB1 protein affects the reaction [palbociclib results in increased negative regulation of mitotic cell cycle], in Breast, Cell Line, Tumor (PMID 20473330)
- RB1 protein affects the reaction [palbociclib results in increased negative regulation of mitotic cell cycle], in B-Lymphocytes, Cell Line, Tumor (PMID 23676220)
- SMAD4 protein affects the reaction [palbociclib promotes the reaction [EGF protein results in increased negative regulation of mitotic cell cycle]], in Pancreas, Cell Line, Tumor (PMID 22869556)
- palbociclib affects neutrophil homeostasis, in Breast, Cell Line, Tumor (PMID 28620137)
